Organism: Arabidopsis thaliana
Source: AraCyc 15.0

Reactions in order:
1. 3-methyl-2-oxobutanoate + acetyl-CoA + H2O => H+ + (2S)-2-isopropylmalate + coenzyme A (EC 2.3.3.13)
   enzyme: 2-isopropylmalate synthase, encoded by IPMS1 (AT1G18500.1); cofactors: Mg2+; inhibited by L-leucine; Km acetyl-CoA 45 µM, 3-methyl-2-oxobutanoate 304 µM; evidence: experimental, PMID 15155874, 17189332
   enzyme: 2-isopropylmalate synthase, encoded by MAM3 (AT5G23020.1); located in chloroplast; evidence: computational
   enzyme: 2-isopropylmalate synthase, encoded by MAM1 (AT5G23010.1), AT5G23010.2; evidence: computational
   enzyme: 2-isopropylmalate synthase, encoded by IPMS2 (AT1G74040.1); cofactors: Mg2+; inhibited by L-leucine; Km acetyl-CoA 16 µM, 3-methyl-2-oxobutanoate 279 µM; evidence: computational, experimental, PMID 15155874, 17189332, 12432038
2. (2S)-2-isopropylmalate <=> 2-isopropylmaleate + H2O (EC 4.2.1.33)
   enzyme: 3-isopropylmalate dehydratase, encoded by AT2G43100.1, AT3G58990.1, AT4G13430.1; evidence: computational
   enzyme: isopropylmalate isomerase, encoded by AT2G43090.1 + AT4G13430.1; evidence: experimental, PMID 19597944
3. 2-isopropylmaleate + H2O <=> (2R,3S)-3-isopropylmalate (EC 4.2.1.33)
   enzyme: 3-isopropylmalate dehydratase, encoded by AT3G58990.1, AT4G13430.1, AT2G43100.1; evidence: computational
   enzyme: isopropylmalate isomerase, encoded by AT2G43090.1 + AT4G13430.1; evidence: experimental, PMID 19597944
4. (2R,3S)-3-isopropylmalate + NAD+ => (2S)-2-isopropyl-3-oxosuccinate + NADH + H+ (EC 1.1.1.85)
   enzyme: 3-isopropylmalate dehydrogenase, encoded by AtIMD3 (AT1G31180.1), AtIMD2 (AT1G80560.1), AtIMD1 (AT5G14200.1); evidence: computational, experimental, PMID 15849421
   enzyme: 3-isopropylmalate dehydrogenase, encoded by AT1G31180.2, AT1G80555.2, AT1G68490.1; evidence: computational
5. H+ + (2S)-2-isopropyl-3-oxosuccinate => 4-methyl-2-oxopentanoate + CO2 (spontaneous)
   part of the overall reaction (2R,3S)-3-isopropylmalate + NAD+ => 4-methyl-2-oxopentanoate + CO2 + NADH
   enzyme: 3-isopropylmalate dehydrogenase, encoded by AT1G68490.1, AtIMD3 (AT1G31180.1), AtIMD2 (AT1G80560.1), AtIMD1 (AT5G14200.1); evidence: computational
   enzyme: isopropylmalate dehydrogenase, encoded by AT1G80555.2, AT1G31180.2; evidence: computational
6. L-glutamate + 4-methyl-2-oxopentanoate <=> L-leucine + 2-oxoglutarate (EC 2.6.1.6, 2.6.1.42)
   enzyme: branched-chain amino acid aminotransferase, encoded by Atbcat-1 (AT1G10060.2); inhibited by 2-oxoglutarate; located in mitochondrion; evidence: experimental, PMID 15821880, 12068099
   enzyme: leucine transaminase, encoded by AT1G50110.1, AT1G10060.5, AT1G50090.1, AT3G19710.1; evidence: computational
   enzyme: branched-chain amino acid aminotransferase, encoded by Atbcat-2 (AT1G10070.1), Atbcat-3 (AT3G49680.1); located in chloroplast; evidence: experimental, PMID 12068099
   enzyme: branched-chain-amino-acid transaminase, encoded by AT3G05190.1, AT5G27410.2; evidence: computational
   enzyme: L-leucine:2-oxoglutarate aminotransferase, encoded by TAA1 (AT1G70560.1); evidence: experimental, PMID 18394996
   enzyme: branched-chain-amino-acid transaminase, encoded by Atbact-5 (AT5G65780.1); located in chloroplast; evidence: experimental, PMID 12068099

Genes (23): MAML-4, IMS2, MAM1, IMS1, IPMI2, AT2G43090, IIL1, IPMI1, IMD3, AT1G80555, IMD2, AT1G68490, IMD1, BCAT-1, AT1G50110, BCAT-2, AT3G05190, BCAT3, BCAT7, TAA1, ATBCAT-5, AT5G27410, BCAT4

The pathway described above is: L-leucine biosynthesis

Identifier: LEUSYN-PWY
Pathway class: L-leucine Biosynthesis
Part of: superpathway of branched chain amino acid biosynthesis
Linked pathways: 3-methyl-2-oxobutanoate -> L-valine biosynthesis
Evidence: author statement, experimental
References: PMID 7767237, 16594052, 12068099, 12432038

Summary:
All three branched-chain amino acids, leucine, isoleucine and valine, are essential amino acids, which human and animals must obtain from their diet. The biosynthesis pathways in plants are largely inferred from microbial pathways. Valine and leucine are both derived from pyruvate. Their biosynthesis shares the same initial steps. On the other hand, isoleucine is derived from threonine. However, the isoleucine biosynthesis pathway is almost parallel to valine biosynthesis, except for its first step which involves a threonine deaminase. These two pathways share four common enzymes, each enzyme has dual substrate specificity.

Many steps in the branched-chain amino acid biosynthesis pathways are commercially significant targets for herbicides. They include threonine deaminase, acetolactate synthase, and ketol-acid reductoisomerase. 

This pathway occurs in plastids.
